MNXR166329: galactosylgalactosylxylosylprotein 3-beta-glucuronosyltransferase

Reaction: 3-O-(beta-D-galactosyl-(1->3)-beta-D-galactosyl-(1->4)-beta-D-xylosyl)-L-seryl-[protein] + UDP-alpha-D-glucuronate = 3-O-(beta-D-GlcA-(1->3)-beta-D-Gal-(1->3)-beta-D-Gal-(1->4)-beta-D-Xyl)-L-seryl-[protein] + UDP
Not balanced or not checked.
Compounds:
- 3-O-(beta-D-galactosyl-(1->3)-beta-D-galactosyl-(1->4)-beta-D-xylosyl)-L-seryl-[protein] (MNXM1090480; rheaG:12571)
- UDP-alpha-D-glucuronate (MNXM1104890; chebi:58052), C15H19N2O18P2, charge -3, SMILES O=C1C=CN([C@@H]2O[C@H](COP(=O)([O-])OP(=O)([O-])O[C@H]3O[C@H](C(=O)[O-])[C@@H](O)[C@H](O)[C@H]3O)[C@@H](O)[C@H]2O)C(=O)N1
- 3-O-(beta-D-GlcA-(1->3)-beta-D-Gal-(1->3)-beta-D-Gal-(1->4)-beta-D-Xyl)-L-seryl-[protein] (MNXM1090481; rheaG:12573)
- UDP (MNXM1102128; chebi:58223), C9H11N2O12P2, charge -3, SMILES O=C1C=CN([C@@H]2O[C@H](COP(=O)([O-])OP(=O)([O-])[O-])[C@@H](O)[C@H]2O)C(=O)N1
EC numbers: 2.4.1.135 (galactosylgalactosylxylosylprotein 3-beta-glucuronosyltransferase)

The same reaction in each source database:
- Rhea 24168: 3-O-(beta-D-galactosyl-(1->3)-beta-D-galactosyl-(1->4)-beta-D-xylosyl)-L-seryl-[protein] + UDP-alpha-D-glucuronate = 3-O-(beta-D-GlcA-(1->3)-beta-D-Gal-(1->3)-beta-D-Gal-(1->4)-beta-D-Xyl)-L-seryl-[protein] + UDP + H(+)
